GPR101 (Homo sapiens): relations recorded in Comparative Toxicogenomics Database

GPR101 is affected by (+)-catechin [PMID 24763279]; aflatoxin B1 [PMID 27153756]; benzo[a]pyrene [PMID 27901495]; paracetamol [PMID 26690555].